iLB1027_lipid: Modeling: ATP maintenance
Organism: Phaeodactylum tricornutum CCAP 1055/1
2 reactions.

reaction | equation | compartment | EC | gene rule | PMID
ATPM_h: Non-growth associated ATP maintenance | ATP + H2O → ADP + H+ + Phosphate | chloroplast | 3.6.1.15, 3.6.1.3, 3.6.1.5 | - | -
ATPPHm: ATP phosphohydrolase, mitochondria | ATP + H2O → ADP + H+ + Phosphate | mitochondria | 3.6.1.5, 3.6.3.34, 3.6.3.20, 3.6.3.53, 3.6.3.8, 3.6.3.32, 3.6.4.12, 3.6.3.48, 3.6.3.40, 3.6.3.9, 3.6.3.23, 3.6.3.22, 3.6.3.54, 3.6.3.1, 3.6.1.8, 3.6.3.29, 3.6.3.17, 3.6.3.50, 3.6.3.39, 3.6.3.19, 3.6.3.4, 3.6.3.35, 3.6.3.16, 3.6.4.4, 3.6.3.37, 3.6.4.8, 3.6.3.31, 3.6.3.6, 3.6.4.5, 3.6.3.52, 3.6.3.2, 3.6.3.14, 3.6.3.51, 3.6.3.25, 3.6.3.38, 3.6.3.33, 3.6.3.43, 3.6.4.10, 3.6.4.13, 3.6.3.3, 3.6.3.10, 3.6.3.24, 3.6.3.44, 3.6.3.15, 3.6.3.5, 3.6.1.3, 3.6.1.15, 3.6.4.2, 3.6.4.3, 3.6.3.42, 3.6.3.11, 3.6.3.28, 3.6.3.30, 3.6.4.1, 3.6.4.11, 3.6.3.47, 3.6.4.6, 3.6.3.36, 3.6.3.21, 3.6.3.12, 3.6.3.18, 3.6.3.26, 3.6.3.27, 3.6.3.7, 3.6.4.9, 3.6.4.7, 3.6.3.46, 3.6.3.41, 3.6.3.49 | - | -